Candidate Homo sapiens genes, from OCR of the figure and alias matching: LYN, BDNF, ARC

Caption: Flux-independent signaling pathways activated by AMPARs in neurons. AMPARs can signal in a flux-independent manner to recruit several signaling pathways. AMPARs can interact with Gi/o proteins to either inhibit voltage-gated CaV2.1 channels or activate voltage-gated Na+ channels (NaV). Extracellular Na+ entry through NaV channels can promote mitochondrial Ca2+ release through the mitochondrial Na+/Ca2+ exchanger (mNCX). In addition, AMPARs can signal through Gi/o proteins to accelerate vesicle recycling or induce BDNF gene expression through ERK activation, which is mediated by the interaction between AMPARs and the tyrosine kinase, Lyn. Alternately, AMPARs can activate the ERK phosphorylation cascade to promote cell survival via the Gi/o protein-dependent recruitment of the PI3K/Akt pathway. Finally, AMPARs can also signal through Gi/o proteins to inhibit the expression of the Arc gene
Paper: Two Signaling Modes Are Better than One: Flux-Independent Signaling by Ionotropic Glutamate Receptors Is Coming of Age. Valentina Brunetti, et al. Biomedicines. 2024 Apr;12(4). PMC11048239, F1
Pathway figure: Flux-independent signaling pathways activated by AMPARs in neurons
